# SHMT1+SLC6A5
Organism: Homo sapiens

Receptors in cell-cell communication lists:
1. GLRA1+GLRB: listed by OmniPath ligrecextra; PMID 9131721
2. GLRA2 (Glycine receptor subunit alpha-2): listed by OmniPath ligrecextra